MNXR161134: Phospholipid: diacylglycerol acyltransferase (20:5(5Z,8Z,11Z,14Z,17Z)/20:5(5Z,8Z,11Z,14Z,17Z)/18:3(6Z,9Z,12Z))

Reaction: 1,2-Diacyl-sn-glycerol(20:5(5Z,8Z,11Z,14Z,17Z)/20:5(5Z,8Z,11Z,14Z,17Z)) + Phosphatidylcholine(16:1(9Z)/18:3(6Z,9Z,12Z)) = 1-16:1(9Z)-2-lysophosphatidylcholine + Triacylglycerol (20:5(5Z,8Z,11Z,14Z,17Z)/20:5(5Z,8Z,11Z,14Z,17Z)/18:3(6Z,9Z,12Z))
Not balanced or not checked.
Compounds:
- 1,2-Diacyl-sn-glycerol(20:5(5Z,8Z,11Z,14Z,17Z)/20:5(5Z,8Z,11Z,14Z,17Z)) (MNXM1091561; biggM:12dgr205n3)
- Phosphatidylcholine(16:1(9Z)/18:3(6Z,9Z,12Z)) (MNXM1093739; biggM:pc1619Z183n6)
- 1-16:1(9Z)-2-lysophosphatidylcholine (MNXM1091650; biggM:1agpc161)
- Triacylglycerol (20:5(5Z,8Z,11Z,14Z,17Z)/20:5(5Z,8Z,11Z,14Z,17Z)/18:3(6Z,9Z,12Z)) (MNXM1094230; biggM:tag205n3205n3183n6)

The same reaction in each source database:
- BiGG PLDAGAT_EPA_EPA_GLNA_PC_3_c (Phospholipid: diacylglycerol acyltransferase (20:5(5Z,8Z,11Z,14Z,17Z)/20:5(5Z,8Z,11Z,14Z,17Z)/18:3(6Z,9Z,12Z))): 1-16:1(9Z)-2-lysophosphatidylcholine + Triacylglycerol (20:5(5Z,8Z,11Z,14Z,17Z)/20:5(5Z,8Z,11Z,14Z,17Z)/18:3(6Z,9Z,12Z)) = 1,2-Diacyl-sn-glycerol(20:5(5Z,8Z,11Z,14Z,17Z)/20:5(5Z,8Z,11Z,14Z,17Z)) + Phosphatidylcholine(16:1(9Z)/18:3(6Z,9Z,12Z))
